Initiation of necroptosis by cGAS–STING signaling
Crosstalk between cGAS–STING signaling and cell death. Ambika M. V. Murthy, et al. Cell Death Differ. 2020 Nov;27(11):2989-3003. PMC7560597, F3

Activation of the cGAS–STING pathway by mitochondrial DNA results in production of IFN and TNF. Binding of IFN to IFNAR1 and TNF to TNFR1 can results in RIPK1–RIPK3 activation, when caspase-8 is inhibited. RIPK1–RIPK3 activates MLKL to execute necroptosis. Moreover, IFN upregulates RIPK3 and MLKL expression. It would be interesting to understand if STING agonists can initiate necroptosis to limit tumor growth when apoptotic caspases are usually inhibited in cancer cells. Green arrow indicate upregulation.

Automatic matches of the figure's words to Homo sapiens gene names (unchecked): IFNAR1, RIPK1, RIPK3, MLKL, TNF
